cucurbitacin acetyltransferase
KEGG ortholog K25491
Symbol: ACT
EC: 2.3.1.-

Reactions catalysed:
Cucurbitacin D + Acetyl-CoA <=> Cucurbitacin B + CoA (R12840)
Cucurbitacin I + Acetyl-CoA <=> Cucurbitacin E + CoA (R12841)
Deacetylcucurbitacin C + Acetyl-CoA <=> Cucurbitacin C + CoA (R12845)

Pathways:
Biosynthesis of various alkaloids (map00996)
Biosynthesis of secondary metabolites (map01110)
